PSMG2: pathway-derived functional interactions
Reactome functional interaction network. Organism: Homo sapiens.

- PSMG2 is acted on by [expression control] FOXA1.
- PSMG2 is functionally linked, without direction, to [same complex, shared input] POMP, PSMA1, PSMA2, PSMA3, PSMA4, PSMA5, PSMA6, PSMA7, PSMB1, PSMB10, PSMB11, PSMB2, PSMB3, PSMB4, PSMB5, PSMB6, PSMB7, PSMB8, PSMB9, PSMG1, PSMG3, PSMG4.